Organism: Bos taurus
Type: enzyme
EC: 2.7.6.-
General function: Coenzyme transport and metabolism
Specific function: Catalyzes the phosphorylation of thiamine to thiamine pyrophosphate. Can also catalyze the phosphorylation of pyrithiamine to pyrithiamine pyrophosphate (By similarity).

## Reactions
Adenosine triphosphate + Thiamine => Adenosine monophosphate + Thiamine pyrophosphate
Adenosine triphosphate + Thiamine pyrophosphate => ADP + Thiamin triphosphate

## Associated metabolites
Thiamine pyrophosphate

## Pathways
Cofactor biosynthesis; Thiamine diphosphate biosynthesis; Thiamine diphosphate from thiamine: step 1/1

Protein: Thiamin pyrophosphokinase 1 (gene TPK1, UniProt Q5E9T4, BMDBP01075)